Measured equilibrium constants and enthalpies of enzyme-catalysed reactions
L-lysine(aq) = D-lysine(aq)
  Ichihara A.; Furiya S.; Suda M.; J. Biochem. (Tokyo); 48 277 (1960). Buffer: phosphate (0.04 mol dm-3).
  - K' 1, T 303.15 K, pH 8, rating B

Thermodynamics of the reactions of lysine racemase (EC 5.1.1.5), NIST TECRDB.